Metabolism of Terpenoids and Polyketides:Terpenoid backbone biosynthesis in an organism that the file does not name
Subsystem of OptFlux repository model iCY1106, a genome-scale metabolic model of an organism that the file does not name. It holds 13 reactions and 13 genes.

1. hydroxymethylglutaryl-CoA reductase (NADPH), EC 1.1.1.34
   2 H+ + 2 NADPH + (s)-3-hydroxy-3-methylglutaryl-coa ⇌ 2 NADP+ + CoA + (r)-mevalonate  (cytoplasm)
   Genes: (MA-028-9) or (MA-055-13)

2. Mevalonate kinase, EC 2.7.1.36
   adenosine 5'-triphosphate + (r)-mevalonate → H+ + adenosine 5'-diphosphate + (r)-5-phosphomevalonate  (cytoplasm)
   Genes: MA-213-241

3. Phosphomevalonate kinase, EC 2.7.4.2
   adenosine 5'-triphosphate + H+ + (r)-5-phosphomevalonate → adenosine 5'-diphosphate + (r)-5-diphosphomevalonate  (cytoplasm)
   Genes: MA-270-32

4. Diphosphomevalonate decarboxylase, EC 4.1.1.33
   adenosine 5'-triphosphate + H+ + (r)-5-diphosphomevalonate → adenosine 5'-diphosphate + orthophosphate + CO2 + isopentenyl diphosphate  (cytoplasm)
   Genes: MA-101-286

5. geranyltranstransferase;farnesyl diphosphate synthase, EC 2.5.1.1, 2.5.1.10
   2 isopentenyl diphosphate + dimethylallyl diphosphate → 2 diphosphate + 2-trans,6-trans-farnesyl diphosphate  (cytoplasm)
   Genes: MA-120-54

6. farnesyltranstransferase, EC 2.5.1.29
   2-trans,6-trans-farnesyl diphosphate + isopentenyl diphosphate → diphosphate + geranylgeranyl diphosphate  (cytoplasm)
   Genes: MA-213-17

7. protein farnesyltransferase, EC 2.5.1.58
   H+ + 2-trans,6-trans-farnesyl diphosphate + Protein-cysteine ⇌ diphosphate + S-Farnesyl protein  (cytoplasm)
   Genes: MA-101-164

8. Ste24 endopeptidase, EC 3.4.24.84
   2 H+ + H2O + S-Farnesyl protein ⇌ Protein C-terminal S-farnesyl-L-cysteine + peptide(n)  (cytoplasm)
   Genes: MA-073-376

9. protein-S-isoprenylcysteine O-methyltransferase, EC 2.1.1.100
   s-adenosyl-l-methionine + Protein C-terminal S-farnesyl-L-cysteine ⇌ H+ + s-adenosyl-l-homocysteine + Protein C-terminal S-farnesyl-L-cysteine methyl ester  (cytoplasm)
   Genes: MA-184-316

10. ditrans,polycis-polyprenyl diphosphate synthase, EC 2.5.1.87
   isopentenyl diphosphate + trans,trans,cis-Geranylgeranyl diphosphate ⇌ diphosphate + Dehydrodolichol diphosphate  (cytoplasm)
   Genes: MA-182-364

11. isopentenyl-diphosphate DELTA-isomerase, EC 5.3.3.2
   isopentenyl diphosphate ⇌ H+ + dimethylallyl diphosphate  (mitochondrion)
   Genes: MA-101-628

12. prenylcysteine oxidase/prenylcysteine lyase, EC 1.8.3.5, 1.8.3.6
   H2O + oxygen + Farnesylcysteine → hydrogen peroxide + l-cysteine + 2-trans,6-trans-Farnesal  (mitochondrion)
   Genes: MA-090-538

13. prenylcysteine oxidase/prenylcysteine lyase, EC 1.8.3.5, 1.8.3.6
   H2O + oxygen + Farnesylcysteine → hydrogen peroxide + l-cysteine + 2-trans,6-trans-Farnesal  (cytoplasm)
   Genes: MA-090-538

Genes: MA-028-9, MA-055-13, MA-213-241, MA-270-32, MA-101-286, MA-101-628, MA-120-54, MA-213-17, MA-182-364, MA-101-164, MA-073-376, MA-184-316, MA-090-538